Organism: Homo sapiens
Category: Metabolite Pathway / Metabolic

Description
Phosphatidylethanolamines (PE) are a class of phospholipids that incorporate a phosphoric acid headgroup into a diacylglycerol backbone. They are the second most abundant phospholipid in eukaryotic cell membranes, and contrary to phosphatidylcholine, it is concentrated with phosphatidylserine in the cell membrane's inner leaflet. In Homo sapiens, there exist two phosphatidylethanolamine biosynthesis pathways. In the visualization, all enzymes that are dark green in colour are membrane-localized. The first pathway synthesizes phosphatidylethanolamine from ethanolamine via the Kennedy pathway. First, the cytosol-localized enzyme choline/ethanolamine kinase catalyzes the conversion of choline into phosphocholine. Second, choline-phosphate cytidylyltransferase, localized to the endoplasmic reticulum membrane, catalyzes the conversion of phosphocholine to CDP-choline. Last, choline/ethanolaminephosphotransferase catalyzes phosphatidylcholine biosynthesis from CDP-choline. It requires either magnesium or manganese ions as cofactors. Phosphatidylethanolamine is also synthesized from phosphatidylserine at the mitochondrial inner membrane by phosphatidylserine decarboxylase. Phosphatidylserine, itself, is synthesized using a base-exchange reaction with phosphatidylcholine. This reaction is catalyzed by phosphatidylserine synthase which is located in the endoplasmic reticulum membrane.

Proteins
Phosphatidylserine synthase 1 (PTDSS1, P48651); Phosphatidylserine decarboxylase proenzyme (PISD, Q9UG56); Ethanolamine-phosphate cytidylyltransferase (PCYT2, Q99447); Choline/ethanolaminephosphotransferase 1 (CEPT1, Q9Y6K0); Choline kinase alpha (CHKA, P35790)

Metabolites
Adenosine diphosphate; Adenosine triphosphate; CDP-Ethanolamine; Carbon dioxide; Choline; Cytidine monophosphate; Cytidine triphosphate; DG(13M5/13D5/0:0); Ethanolamine; Hydrogen Ion; L-Serine; O-Phosphoethanolamine; PC(13M5/13D5); PE(13M5/13D5); PS(13M5/13D5); Pyrophosphate

Steps
1. PC(13M5/13D5) + L-Serine => Choline + PS(13M5/13D5); enzyme: Phosphatidylserine synthase 1 (PTDSS1); EC 2.7.8.-
2. PS(13M5/13D5) => PE(13M5/13D5) + Carbon dioxide; enzyme: Phosphatidylserine decarboxylase proenzyme (PISD)
3. Ethanolamine + Adenosine triphosphate => Adenosine diphosphate + Hydrogen Ion + O-Phosphoethanolamine; enzyme: Choline kinase alpha (CHKA); EC 2.7.1.82
4. Cytidine triphosphate + O-Phosphoethanolamine => CDP-Ethanolamine + Pyrophosphate; enzyme: Ethanolamine-phosphate cytidylyltransferase (PCYT2); EC 2.7.7.14
5. CDP-Ethanolamine + DG(13M5/13D5/0:0) => Cytidine monophosphate + PE(13M5/13D5); enzyme: Choline/ethanolaminephosphotransferase 1 (CEPT1)

Linked pathways
Phosphatidylcholine Biosynthesis via PC(13M5/13D5)

References
PMID 22791820, PMID 10893425, PMID 19915674, PMID 1618328, PMID 16554811, PMID 15489334, PMID 9083101, PMID 14702039

Pathway: Phosphatidylethanolamine Biosynthesis PE(13M5/13D5) (SMP0030387, PW031269)